2-GDP-(2S,3S,6R)-3-hydroxy-5-imino-6-methyloxane + H2O = GDP-4-dehydro-3,6-dideoxy-alpha-D-mannose + NH4(+)
Rhea reaction RHEA:49500

Left side:
- 2-GDP-(2S,3S,6R)-3-hydroxy-5-imino-6-methyloxane [GDP-(2S,3S,6R)-3-hydroxy-5-imino-6-methyloxane(1−)]: CHEBI:131639; formula C16H23N6O13P2, charge -1; SMILES C[C@H]1O[C@H](OP(=O)([O-])OP(=O)([O-])OC[C@H]2O[C@@H](n3cnc4c(=O)[nH]c(N)nc43)[C@H](O)[C@@H]2O)[C@@H](O)CC1=[NH2+]
- H2O [water]: CHEBI:15377; formula H2O, charge 0; SMILES O
Right side:
- GDP-4-dehydro-3,6-dideoxy-alpha-D-mannose [GDP-4-dehydro-3,6-dideoxy-α-D-mannose(2−)]: CHEBI:73931; formula C16H21N5O14P2, charge -2; SMILES C[C@H]1O[C@H](OP(=O)([O-])OP(=O)([O-])OC[C@H]2O[C@@H](n3cnc4c(=O)[nH]c(N)nc43)[C@H](O)[C@@H]2O)[C@@H](O)CC1=O
- NH4(+) [ammonium]: CHEBI:28938; formula H4N, charge 1; SMILES [NH4+]
Reaction SMILES (left to right): C[C@H]1O[C@H](OP(=O)([O-])OP(=O)([O-])OC[C@H]2O[C@@H](N3C=NC4=C3N=C(N)NC4=O)[C@H](O)[C@@H]2O)[C@@H](O)CC1=[NH2+].[H]O[H]>>C[C@H]1O[C@H](OP(=O)([O-])OP(=O)([O-])OC[C@H]2O[C@@H](N3/C=N\C4=C3N=C(N)NC4=O)[C@H](O)[C@@H]2O)[C@@H](O)CC1=O.[H][N+]([H])([H])[H]
Status: approved, chemically balanced.
Cross-references: MetaCyc RXN-15218
Comment: Spontaneous reaction. RHEA:49500 part of RHEA:49488

Literature: PMID:15610039, PMID:17997582
